Secondary metabolite biosynthesis in Cryptosporiopsis sp. (strain 8999) (part 2 of 2)

Class: Secondary metabolite biosynthesis

Member: Anthrone oxygenase dmxR16, gene dmxR16, UniProt A0A4P8DK01, EC 1.10.3.-
  emodin anthrone + O2 => emodin + H2O + H(+) [RHEA:64268]
  Location: Membrane; Multi-pass membrane protein
  Evidence for the pathway: curator inference (PMID:30996871)
Member: Scytalone dehydratase-like protein dmxR17, gene dmxR17, UniProt A0A4P8DJH6, EC 4.2.1.-
  Function: Scytalone dehydratase-like protein; part of the gene cluster that mediates the biosynthesis of the dimeric xanthones cryptosporioptides (PubMed:30996871). The pathway begins with the synthesis of atrochrysone thioester by the polyketide synthase dmx-nrPKS (Probable). The atrochrysone carboxyl ACP thioesterase dmxR1 then breaks the thioester bond and releases the atrochrysone carboxylic acid from dmx-nrPKS (Probable). Atrochrysone carboxylic acid is decarboxylated by the decarboxylase dmxR15, and oxidized by the anthrone oxygenase dmxR16 to yield emodin (Probable). Emodin is then reduced to emodin hydroquinone by the oxidoreductase dmxR7 (Probable). A-ring reduction by the short chain dehydrogenase dmxR18, dehydration by the scytalone dehydratase-like protein dmxR17 and probable spontaneous re-oxidation, results in overall deoxygenation to chrysophanol (PubMed:30996871). Baeyer-Villiger oxidation by the Baeyer-Villiger monooxygenase (BVMO) dmxR6 then yields monodictylactone in equilibrium with monodictyphenone (PubMed:30996871). In the case of the cryptosporioptides biosynthesis, monodictylactone is reduced at C-12 to an alcohol (by the short chain dehydrogenases dmxR12 or dmxR8) and hydroxylated at C-5 by dmxR9, yielding the electron-rich aromatic which could eliminate H(2)O to form the ortho-quinonemethide, followed by tautomerization to paraquinone and complete the formal reduction to produce the 10-methylgroup (Probable). Conjugate addition of C-4a-OH to the resulting paraquinone by the monooxygenase dmxR10 then gives cyclohexadienone, which is then reduced at C-5 by the short chain dehydrogenase dmxR3 to give the dihydroxanthone (Probable). The 6,7-epoxide in the cryptosporioptides could be introduced by the cytochrome P450 monooxygenase dmxL3 (Probable). The highly reducing PKS dmxL2 manufactures butyrate, which is further carboxylated by dmxL1 to form ethylmalonate (PubMed:30996871). It is not yet clear whether the carboxylation occurs while the butyrate is attached to the ACP of dmxL2, but this unusual fungal metabolite could then be esterified to O-5 by the O-acetyltransferase dmxR13 (PubMed:30996871). Finally, dimerization performed by dmxR5 gives the observed dimers cryptosporioptides A, B and C as the final products of the pathway (PubMed:30996871).
  Evidence for the pathway: curator inference (PMID:30996871)
Member: Short chain dehydrogenase/reductase dmxR18, gene dmxR18, UniProt A0A4P8DJW8, EC 1.3.1.-
  3,8,9,10-tetrahydroxy-6-methyl-1,4-dihydroanthracen-1-one + NADPH + H(+) => (3R)-3,8,9,10-tetrahydroxy-6-methyl-1,2,3,4-tetrahydroanthracen-1-one + NADP(+) [RHEA:64292]
  Evidence for the pathway: curator inference (PMID:30996871)
Member: Short chain dehydrogenase/reductase dmxR3, gene dmxR3, UniProt A0A4V1DXC3, EC 1.1.1.-
  Function: Short chain dehydrogenase/reductase; part of the gene cluster that mediates the biosynthesis of the dimeric xanthones cryptosporioptides (PubMed:30996871). The pathway begins with the synthesis of atrochrysone thioester by the polyketide synthase dmx-nrPKS (Probable). The atrochrysone carboxyl ACP thioesterase dmxR1 then breaks the thioester bond and releases the atrochrysone carboxylic acid from dmx-nrPKS (Probable). Atrochrysone carboxylic acid is decarboxylated by the decarboxylase dmxR15, and oxidized by the anthrone oxygenase dmxR16 to yield emodin (Probable). Emodin is then reduced to emodin hydroquinone by the oxidoreductase dmxR7 (Probable). A-ring reduction by the short chain dehydrogenase dmxR18, dehydration by the scytalone dehydratase-like protein dmxR17 and probable spontaneous re-oxidation, results in overall deoxygenation to chrysophanol (PubMed:30996871). Baeyer-Villiger oxidation by the Baeyer-Villiger monooxygenase (BVMO) dmxR6 then yields monodictylactone in equilibrium with monodictyphenone (PubMed:30996871). In the case of the cryptosporioptides biosynthesis, monodictylactone is reduced at C-12 to an alcohol (by the short chain dehydrogenases dmxR12 or dmxR8) and hydroxylated at C-5 by dmxR9, yielding the electron-rich aromatic which could eliminate H(2)O to form the ortho-quinonemethide, followed by tautomerization to paraquinone and complete the formal reduction to produce the 10-methylgroup (Probable). Conjugate addition of C-4a-OH to the resulting paraquinone by the monooxygenase dmxR10 then gives cyclohexadienone, which is then reduced at C-5 by the short chain dehydrogenase dmxR3 to give the dihydroxanthone (Probable). The 6,7-epoxide in the cryptosporioptides could be introduced by the cytochrome P450 monooxygenase dmxL3 (Probable). The highly reducing PKS dmxL2 manufactures butyrate, which is further carboxylated by dmxL1 to form ethylmalonate (PubMed:30996871). It is not yet clear whether the carboxylation occurs while the butyrate is attached to the ACP of dmxL2, but this unusual fungal metabolite could then be esterified to O-5 by the O-acetyltransferase dmxR13 (PubMed:30996871). Finally, dimerization performed by dmxR5 gives the observed dimers cryptosporioptides A, B and C as the final products of the pathway (PubMed:30996871).
  Evidence for the pathway: curator inference (PMID:30996871)
Member: Cytochrome P450 monooxygenase dmxR5, gene dmxR5, UniProt A0A4P8DJC8, EC 1.14.13.-
  Cofactors: heme
  Location: Membrane; Single-pass membrane protein
  Function: Cytochrome P450 monooxygenase; part of the gene cluster that mediates the biosynthesis of the dimeric xanthones cryptosporioptides (PubMed:30996871). The pathway begins with the synthesis of atrochrysone thioester by the polyketide synthase dmx-nrPKS (Probable). The atrochrysone carboxyl ACP thioesterase dmxR1 then breaks the thioester bond and releases the atrochrysone carboxylic acid from dmx-nrPKS (Probable). Atrochrysone carboxylic acid is decarboxylated by the decarboxylase dmxR15, and oxidized by the anthrone oxygenase dmxR16 to yield emodin (Probable). Emodin is then reduced to emodin hydroquinone by the oxidoreductase dmxR7 (Probable). A-ring reduction by the short chain dehydrogenase dmxR18, dehydration by the scytalone dehydratase-like protein dmxR17 and probable spontaneous re-oxidation, results in overall deoxygenation to chrysophanol (PubMed:30996871). Baeyer-Villiger oxidation by the Baeyer-Villiger monooxygenase (BVMO) dmxR6 then yields monodictylactone in equilibrium with monodictyphenone (PubMed:30996871). In the case of the cryptosporioptides biosynthesis, monodictylactone is reduced at C-12 to an alcohol (by the short chain dehydrogenases dmxR12 or dmxR8) and hydroxylated at C-5 by dmxR9, yielding the electron-rich aromatic which could eliminate H(2)O to form the ortho-quinonemethide, followed by tautomerization to paraquinone and complete the formal reduction to produce the 10-methylgroup (Probable). Conjugate addition of C-4a-OH to the resulting paraquinone by the monooxygenase dmxR10 then gives cyclohexadienone, which is then reduced at C-5 by the short chain dehydrogenase dmxR3 to give the dihydroxanthone (Probable). The 6,7-epoxide in the cryptosporioptides could be introduced by the cytochrome P450 monooxygenase dmxL3 (Probable). The highly reducing PKS dmxL2 manufactures butyrate, which is further carboxylated by dmxL1 to form ethylmalonate (PubMed:30996871). It is not yet clear whether the carboxylation occurs while the butyrate is attached to the ACP of dmxL2, but this unusual fungal metabolite could then be esterified to O-5 by the O-acetyltransferase dmxR13 (PubMed:30996871). Finally, dimerization performed by dmxR5 gives the observed dimers cryptosporioptides A, B and C as the final products of the pathway (PubMed:30996871).
  Evidence for the pathway: experimental (PMID:30996871)
Member: Baeyer-Villiger monooxygenase dmxR6, gene dmxR6, UniProt A0A4P8DJZ3, EC 1.-.-.-
  Function: Baeyer-Villiger monooxygenase; part of the gene cluster that mediates the biosynthesis of the dimeric xanthones cryptosporioptides (PubMed:30996871). The pathway begins with the synthesis of atrochrysone thioester by the polyketide synthase dmx-nrPKS (Probable). The atrochrysone carboxyl ACP thioesterase dmxR1 then breaks the thioester bond and releases the atrochrysone carboxylic acid from dmx-nrPKS (Probable). Atrochrysone carboxylic acid is decarboxylated by the decarboxylase dmxR15, and oxidized by the anthrone oxygenase dmxR16 to yield emodin (Probable). Emodin is then reduced to emodin hydroquinone by the oxidoreductase dmxR7 (Probable). A-ring reduction by the short chain dehydrogenase dmxR18, dehydration by the scytalone dehydratase-like protein dmxR17 and probable spontaneous re-oxidation, results in overall deoxygenation to chrysophanol (PubMed:30996871). Baeyer-Villiger oxidation by the Baeyer-Villiger monooxygenase (BVMO) dmxR6 then yields monodictylactone in equilibrium with monodictyphenone (PubMed:30996871). In the case of the cryptosporioptides biosynthesis, monodictylactone is reduced at C-12 to an alcohol (by the short chain dehydrogenases dmxR12 or dmxR8) and hydroxylated at C-5 by dmxR9, yielding the electron-rich aromatic which could eliminate H(2)O to form the ortho-quinonemethide, followed by tautomerization to paraquinone and complete the formal reduction to produce the 10-methylgroup (Probable). Conjugate addition of C-4a-OH to the resulting paraquinone by the monooxygenase dmxR10 then gives cyclohexadienone, which is then reduced at C-5 by the short chain dehydrogenase dmxR3 to give the dihydroxanthone (Probable). The 6,7-epoxide in the cryptosporioptides could be introduced by the cytochrome P450 monooxygenase dmxL3 (Probable). The highly reducing PKS dmxL2 manufactures butyrate, which is further carboxylated by dmxL1 to form ethylmalonate (PubMed:30996871). It is not yet clear whether the carboxylation occurs while the butyrate is attached to the ACP of dmxL2, but this unusual fungal metabolite could then be esterified to O-5 by the O-acetyltransferase dmxR13 (PubMed:30996871). Finally, dimerization performed by dmxR5 gives the observed dimers cryptosporioptides A, B and C as the final products of the pathway (PubMed:30996871).
  Evidence for the pathway: experimental (PMID:30996871)
Member: Oxidoreductase dmxR7, gene dmxR7, UniProt A0A4P8DJG9, EC 1.-.-.-
  Function: Oxidoreductase; part of the gene cluster that mediates the biosynthesis of the dimeric xanthones cryptosporioptides (PubMed:30996871). The pathway begins with the synthesis of atrochrysone thioester by the polyketide synthase dmx-nrPKS (Probable). The atrochrysone carboxyl ACP thioesterase dmxR1 then breaks the thioester bond and releases the atrochrysone carboxylic acid from dmx-nrPKS (Probable). Atrochrysone carboxylic acid is decarboxylated by the decarboxylase dmxR15, and oxidized by the anthrone oxygenase dmxR16 to yield emodin (Probable). Emodin is then reduced to emodin hydroquinone by the oxidoreductase dmxR7 (Probable). A-ring reduction by the short chain dehydrogenase dmxR18, dehydration by the scytalone dehydratase-like protein dmxR17 and probable spontaneous re-oxidation, results in overall deoxygenation to chrysophanol (PubMed:30996871). Baeyer-Villiger oxidation by the Baeyer-Villiger monooxygenase (BVMO) dmxR6 then yields monodictylactone in equilibrium with monodictyphenone (PubMed:30996871). In the case of the cryptosporioptides biosynthesis, monodictylactone is reduced at C-12 to an alcohol (by the short chain dehydrogenases dmxR12 or dmxR8) and hydroxylated at C-5 by dmxR9, yielding the electron-rich aromatic which could eliminate H(2)O to form the ortho-quinonemethide, followed by tautomerization to paraquinone and complete the formal reduction to produce the 10-methylgroup (Probable). Conjugate addition of C-4a-OH to the resulting paraquinone by the monooxygenase dmxR10 then gives cyclohexadienone, which is then reduced at C-5 by the short chain dehydrogenase dmxR3 to give the dihydroxanthone (Probable). The 6,7-epoxide in the cryptosporioptides could be introduced by the cytochrome P450 monooxygenase dmxL3 (Probable). The highly reducing PKS dmxL2 manufactures butyrate, which is further carboxylated by dmxL1 to form ethylmalonate (PubMed:30996871). It is not yet clear whether the carboxylation occurs while the butyrate is attached to the ACP of dmxL2, but this unusual fungal metabolite could then be esterified to O-5 by the O-acetyltransferase dmxR13 (PubMed:30996871). Finally, dimerization performed by dmxR5 gives the observed dimers cryptosporioptides A, B and C as the final products of the pathway (PubMed:30996871).
  Evidence for the pathway: curator inference (PMID:30996871)
Member: Short chain dehydrogenase/reductase dmxR8, gene dmxR8, UniProt A0A4P8DJW5, EC 1.1.1.-
  Function: Short chain dehydrogenase; part of the gene cluster that mediates the biosynthesis of the dimeric xanthones cryptosporioptides (PubMed:30996871). The pathway begins with the synthesis of atrochrysone thioester by the polyketide synthase dmx-nrPKS (Probable). The atrochrysone carboxyl ACP thioesterase dmxR1 then breaks the thioester bond and releases the atrochrysone carboxylic acid from dmx-nrPKS (Probable). Atrochrysone carboxylic acid is decarboxylated by the decarboxylase dmxR15, and oxidized by the anthrone oxygenase dmxR16 to yield emodin (Probable). Emodin is then reduced to emodin hydroquinone by the oxidoreductase dmxR7 (Probable). A-ring reduction by the short chain dehydrogenase dmxR18, dehydration by the scytalone dehydratase-like protein dmxR17 and probable spontaneous re-oxidation, results in overall deoxygenation to chrysophanol (PubMed:30996871). Baeyer-Villiger oxidation by the Baeyer-Villiger monooxygenase (BVMO) dmxR6 then yields monodictylactone in equilibrium with monodictyphenone (PubMed:30996871). In the case of the cryptosporioptides biosynthesis, monodictylactone is reduced at C-12 to an alcohol (by the short chain dehydrogenases dmxR12 or dmxR8) and hydroxylated at C-5 by dmxR9, yielding the electron-rich aromatic which could eliminate H(2)O to form the ortho-quinonemethide, followed by tautomerization to paraquinone and complete the formal reduction to produce the 10-methylgroup (Probable). Conjugate addition of C-4a-OH to the resulting paraquinone by the monooxygenase dmxR10 then gives cyclohexadienone, which is then reduced at C-5 by the short chain dehydrogenase dmxR3 to give the dihydroxanthone (Probable). The 6,7-epoxide in the cryptosporioptides could be introduced by the cytochrome P450 monooxygenase dmxL3 (Probable). The highly reducing PKS dmxL2 manufactures butyrate, which is further carboxylated by dmxL1 to form ethylmalonate (PubMed:30996871). It is not yet clear whether the carboxylation occurs while the butyrate is attached to the ACP of dmxL2, but this unusual fungal metabolite could then be esterified to O-5 by the O-acetyltransferase dmxR13 (PubMed:30996871). Finally, dimerization performed by dmxR5 gives the observed dimers cryptosporioptides A, B and C as the final products of the pathway (PubMed:30996871).
  Evidence for the pathway: curator inference (PMID:30996871)
Member: FAD-dependent monooxygenase dmxR9, gene dmxR9, UniProt A0A4P8DJF6, EC 1.-.-.-
  Cofactors: FAD
  Function: FAD-dependent monooxygenase; part of the gene cluster that mediates the biosynthesis of the dimeric xanthones cryptosporioptides (PubMed:30996871). The pathway begins with the synthesis of atrochrysone thioester by the polyketide synthase dmx-nrPKS (Probable). The atrochrysone carboxyl ACP thioesterase dmxR1 then breaks the thioester bond and releases the atrochrysone carboxylic acid from dmx-nrPKS (Probable). Atrochrysone carboxylic acid is decarboxylated by the decarboxylase dmxR15, and oxidized by the anthrone oxygenase dmxR16 to yield emodin (Probable). Emodin is then reduced to emodin hydroquinone by the oxidoreductase dmxR7 (Probable). A-ring reduction by the short chain dehydrogenase dmxR18, dehydration by the scytalone dehydratase-like protein dmxR17 and probable spontaneous re-oxidation, results in overall deoxygenation to chrysophanol (PubMed:30996871). Baeyer-Villiger oxidation by the Baeyer-Villiger monooxygenase (BVMO) dmxR6 then yields monodictylactone in equilibrium with monodictyphenone (PubMed:30996871). In the case of the cryptosporioptides biosynthesis, monodictylactone is reduced at C-12 to an alcohol (by the short chain dehydrogenases dmxR12 or dmxR8) and hydroxylated at C-5 by dmxR9, yielding the electron-rich aromatic which could eliminate H(2)O to form the ortho-quinonemethide, followed by tautomerization to paraquinone and complete the formal reduction to produce the 10-methylgroup (Probable). Conjugate addition of C-4a-OH to the resulting paraquinone by the monooxygenase dmxR10 then gives cyclohexadienone, which is then reduced at C-5 by the short chain dehydrogenase dmxR3 to give the dihydroxanthone (Probable). The 6,7-epoxide in the cryptosporioptides could be introduced by the cytochrome P450 monooxygenase dmxL3 (Probable). The highly reducing PKS dmxL2 manufactures butyrate, which is further carboxylated by dmxL1 to form ethylmalonate (PubMed:30996871). It is not yet clear whether the carboxylation occurs while the butyrate is attached to the ACP of dmxL2, but this unusual fungal metabolite could then be esterified to O-5 by the O-acetyltransferase dmxR13 (PubMed:30996871). Finally, dimerization performed by dmxR5 gives the observed dimers cryptosporioptides A, B and C as the final products of the pathway (PubMed:30996871).
  Evidence for the pathway: curator inference (PMID:30996871)
